Left side:
- (19E)-geissoschizine: CHEBI:17037; formula C21H24N2O3, charge 0; SMILES C/C=C1/CN2CCc3c([nH]c4ccccc34)[C@@H]2C[C@@H]1/C(=C/O)C(=O)OC
- reduced [NADPH--hemoprotein reductase]: GENERIC:11964; reactive part FMNH2 (CHEBI:57618)
- O2 [dioxygen]: CHEBI:15379; formula O2, charge 0; SMILES O=O
Right side:
- 3,17-didehydrostemmadenine [intermediate I]: CHEBI:142668; formula C21H23N2O3, charge 1; SMILES C/C=C1/C[N+]2=CC[C@@H]1[C@](C=O)(C(=O)OC)c1[nH]c3ccccc3c1CC2
- oxidized [NADPH--hemoprotein reductase]: GENERIC:11965; reactive part FMN (CHEBI:58210)
- 2 x H2O [water]: CHEBI:15377; formula H2O, charge 0; SMILES O
Reaction SMILES (left to right): [H][C@@]12C[C@H](/C(=C/O)C(=O)OC)/C(=C\C)CN1CCC1=C2NC2=CC=CC=C21.CC1=C(C)C=C2C(=C1)NC1=C(NC(=O)NC1=O)N2C[C@H](O)[C@H](O)[C@H](O)COP(=O)([O-])[O-].O=O>>[H][C@@]12CC=[N+](CC/C3=C(\NC4=C3C=CC=C4)[C@@]1(C=O)C(=O)OC)C/C2=C/C.CC1=C(C)C=C2C(=C1)/N=C1/C(=O)[N-]C(=O)N=C1N2C[C@H](O)[C@H](O)[C@H](O)COP(=O)([O-])[O-].[H]O[H].[H]O[H]
Status: approved, chemically balanced.

Enzymes curated in Swiss-Prot (3 proteins, 3 organisms):
- Catharanthus roseus (Madagascar periwinkle) (Vinca rosea): GO, Geissoschizine oxidase (I1TEM0; physiological direction left-to-right; experimental; PMID:29511102)
- Strychnos nux-vomica (Poison nut) (Strychnine tree): GO, Geissoschizine oxidase (P0DO79; physiological direction left-to-right; experimental; PMID:35794473)
- Strychnos sp: GO, Geissoschizine oxidase (P0DO88; physiological direction left-to-right; experimental; PMID:35794473)

Literature: PMID:29511102

These participants make up RHEA:58516: (19E)-geissoschizine + reduced [NADPH--hemoprotein reductase] + O2 = 3,17-didehydrostemmadenine + oxidized [NADPH--hemoprotein reductase] + 2 H2O
Cross-references: MetaCyc RXN-19985; KEGG R13342
Comment: RHEA:58516 part of RHEA:58520
